SynGO synapse annotation of Lrrtm4
GO-CAM causal activity model. Organism: Mus musculus.
Rationale: - Overexpression of LRRTM4-Fc decreases excitatory synapse density in DIV14 hippocampal neurons (Figure 5, Myc-tagged LRRTM4). - Synaptogenic activity of LRRTM4 in HEK cells (Figures 6A-6D). (HEK cells, Myc-tagged LRRTM4). - LRRTM4 knockdown significantly decreases the density of dendritic protrusions in vivo and reduced synaptic currents (ctx neurons, shRNA KD). 24/5/2017 Pim - All points to a role of LRRTM4 in synapse assembly (aka synapse formation) via a trans-synaptic interaction with GPC4.. Experimental description: Fig.5 "Hippocampal neurons were cultured from P0 Long-Evans **rats** (Charles River) " Fig.5+6 (Suppl.Info.): "HEK293T cells were transfected with myc-tagged mouse LRRTM4" The overexpression construct is of **mouse** species. Fig.8: "Embryonic day 15.5 mouse embryos were electroporated with control or shLRRTM4 plasmids, " 24/5/2017 Pim Because of the species of the OE construct and the experiments in mice the annotated species should be mouse.
Gene products: Lrrtm4

Annotated activities:
1. activity of Lrrtm4 [RNAi, cell-based assay, confocal microscopy, over expression analysis, patch-clamp recording: PMID 23911103]
   part of: regulation of synapse assembly (occurs in glutamatergic synapse (part of neocortex)) [PMID 23911103]

2. activity of Lrrtm4 [RNAi, cell-based assay, confocal microscopy, over expression analysis, patch-clamp recording: PMID 23911103]
   part of: regulation of synapse assembly (occurs in glutamatergic synapse (part of hippocampal formation)) [PMID 23911103]